Genome-wide alternative splicing profile in the posterior kidney of brown trout (Salmo trutta) during proliferative kidney disease
Genome-wide alternative splicing profile in the posterior kidney of brown trout (Salmo trutta) during proliferative kidney disease. Arun Sudhagar, et al. BMC Genomics. 2022;23:446. PMC9204890, F5

The protein-protein interaction network of DEAS genes in brown trout during PKD. Each node represents an individual protein and the interconnecting lines display the predicted functional interaction between the connected protein nodes. The numbers of lines are directly proportional to the strength of prediction for the functional association between proteins. Various sources of evidence were used to predict the association between proteins such as curated databases (light blue), experimentally determined (pink), gene neighbourhood (green), gene fusion (red), gene co-occurrence (dark blue), textmining (yellow) and co-expression (black). Proteins associated with local network clusters of Cation transporting ATPase, C-terminus, and Sodium / potassium ATPase beta chain (CL:20005), and mixed inclusion of Ion homeostasis, and EF-hand domain (CL:19893) are displayed in red and blue nodes respectively. Furthermore, proteins associated with Salmonella infection pathway (dre05132) is illustrated as a green node

Text mining of the figure suggests these Homo sapiens genes: PRRC2B, AHCYL1, PTPRH, ZMYM2, TPM1, SHD, UBN2, SNX5, NIPSNAP1, ACTN1, MYD88, OPA1, HAAO, MB, CCDC181, PLEKHM2, PHKB, RFFL, EXD2
